ENDOSPERM
Arabidopsis thaliana, PlantGSEA

PO:0009089 endosperm

Collection: other

Genes (70):
- ABI5 (Basic-leucine zipper (bZIP) transcription factor family protein)
- ACT11 (actin-11)
- ADC2 (arginine decarboxylase 2)
- AGL102 (AGAMOUS-like 102)
- AGL18 (AGAMOUS-like 18)
- AGL23 (AGAMOUS-like 23)
- AGL28 (AGAMOUS-like 28)
- AGL29 (AGAMOUS-like 29)
- AGL38 (AGAMOUS-like 38)
- AGL46 (AGAMOUS-like 46)
- AGL53 (AGAMOUS-like 53)
- AGL58 (AGAMOUS-like 58)
- AGL59 (AGAMOUS-like 59)
- AGL61 (AGAMOUS-like 61)
- AGL62 (AGAMOUS-like 62)
- AGL64 (AGAMOUS-like 64)
- AGL80 (AGAMOUS-like 80)
- AGL81 (AGAMOUS-like 81)
- AGL86 (AGAMOUS-like 86)
- AGL91 (AGAMOUS-like 91)
- ALE1 (PA-domain containing subtilase family protein)
- AT3G05860 (MADS-box transcription factor family protein)
- AT4G36590 (MADS-box transcription factor family protein)
- AT5G26630 (MADS-box transcription factor family protein)
- ATOEP16-2 (Mitochondrial import inner membrane translocase subunit Tim17/Tim22/Tim23 family protein)
- CEP1 (Cysteine proteinases superfamily protein)
- CHAL (allergen-like protein)
- CLE8 (CLAVATA3/ESR-RELATED 8)
- CYL1 (alpha-N-acetylglucosaminidase family / NAGLU family)
- CYP707A2 (cytochrome P450, family 707, subfamily A, polypeptide 2)
- EDE1 (ENDOSPERM DEFECTIVE protein (DUF566))
- FIS2 (VEFS-Box of polycomb protein)
- FWA (FLOWERING WAGENINGEN)
- GLY3 (glyoxalase II 3)
- GRP2 (glycine rich protein 2)
- HB-7
- HDG2 (homeodomain GLABROUS 2)
- HDG8 (homeodomain GLABROUS 8)
- IKU1 (VQ motif-containing protein)
- IPT4 (isopentenyltransferase 4)
- IPT8 (ATP/ADP isopentenyltransferase)
- LEC1 (Histone superfamily protein)
- MPC (maternally expressed pab C-terminal)
- MSI1 (Transducin/WD40 repeat-like superfamily protein)
- MYB5 (myb domain protein 5)
- MYB98 (myb domain protein 98)
- NCED5 (nine-cis-epoxycarotenoid dioxygenase 5)
- NCED6 (nine-cis-epoxycarotenoid dioxygenase 6)
- NIC2 (nicotinamidase 2)
- OEP16-1 (outer plastid envelope protein 16-1)
- PDX1.1 (pyridoxine biosynthesis 1.1)
- PHE1 (MADS-box transcription factor family protein)
- RBL (Noc2p family)
- RGE1 (basic helix-loop-helix (bHLH) DNA-binding superfamily protein)
- RGL2 (RGA-like 2)
- RGP3 (reversibly glycosylated polypeptide 3)
- RPN1A (26S proteasome regulatory subunit S2 1A)
- RPN1B (26S proteasome regulatory subunit S2 1B)
- SCP2 (sterol carrier protein 2)
- SHB1 (EXS (ERD1/XPR1/SYG1) family protein)
- STP14 (sugar transporter 14)
- SUC5 (Major facilitator superfamily protein)
- SUS2
- TOR (target of rapamycin)
- TRO (TRAUCO)
- UBC8 (ubiquitin conjugating enzyme 8)
- UBP26 (ubiquitin-specific protease 26)
- VHA-E3 (vacuolar H+-ATPase subunit E isoform 3)
- WDR5a (Transducin/WD40 repeat-like superfamily protein)
- YAO (Transducin/WD40 repeat-like superfamily protein)
